Pathway figure: Negative regulator NLRC3: Its potential role and regulatory mechanism in immune response and immune-related diseases
Paper: Negative regulator NLRC3: Its potential role and regulatory mechanism in immune response and immune-related diseases. Deyi Sun, et al. Front Immunol. 2022;13:1012459. PMC9630602, F2
Possible Homo sapiens genes, matched automatically to the figure's text: MYD88, TRAF6, IRF3, NLRP3, CASP1, GSDME, GSDMD, PTEN, FOXO1, MDM2

Caption: The regulatory mechanism of NLRC3. (A) The TRAF6 and IRAK1 activation upon LPS stimulation further activate the NF-κB signaling pathway. NLRC3 prevents the K63-linked polyubiquitination of TRAF6 and promotes the degradation of TRAF6 through proteasome, or NLRC3 promotes the K48-linked polyubiquitination of IRAK1 and promotes the degradation of IRAK1 through proteasome. (B) Upon the Bacteria, Virus infection and c-di-GMF stimulation, the DNA binding to LRR domain of NLRC3 increased the activation of ATPase on the NBD domain of NLRC3, prevented the association of NLRC3 and STING and inhibited the STING/TBK1 signaling pathway. IQGAP1 interacted with NLRC3, promoted NLRC3 to bind with STING and TBK1, and further enhanced the inhibitory effect of NLRC3 on STING/TBK1 signaling pathway. All further attenuates the production of type I interferon (I-IFN), preventing the inflammatory response of macrophages. (C) NLRC3 interacts with ASC and pro-CASP1 through the NBD domain, then prevents the formation of the inflammasome, and makes cells stay away from pyroptosis. (D) NLRC3 interacts with the p85 subunit of PI3K, then inhibits the interaction of p85 submit and catalytic submit p110α, preventing the phosphorylation and activation of the p110α submit, which blocks the transmission of downstream signals, including PI3K-AKT-mTOR and PI3K-AKT-FoxO3a/FoxO1 signaling pathways; P62 interacting with TRAF6 induced the activation of mTOR, NLRC3 prevents the K63-linked polyubiquitination of TRAF6, and negatively regulates the mTOR signaling pathway and prevents cell proliferation. (E) NLRC3 interacts with HSP90 to inhibit HSP90-mediated ubiquitination of P53 and inhibit the degradation of P53 in lysosomes.
